Kinetic measurements of one enzymatic reaction
Micromonospora viridifaciens: exo-alpha-sialidase (EC 3.2.1.18), nedA (Q02834). Source: Bacterial and viral sialidases: contribution of the conserved active site glutamate to catalysis (PMID 22133027).
  - forward direction
  values for mutant E260C, pH 5.25, 25.0 °C: Km(4-Methylumbelliferyl alpha-D-sialosyl-(2->3)-beta-D-galactopyranoside) 2.1e-05 M, kcat(4-Methylumbelliferyl alpha-D-sialosyl-(2->3)-beta-D-galactopyranoside) 0.069 s^-1, kcat/Km(4-Methylumbelliferyl alpha-D-sialosyl-(2->3)-beta-D-galactopyranoside) 3300 M^-1 s^-1

Reaction: H2O + 4-Methylumbelliferyl alpha-D-sialosyl-(2->3)-beta-D-galactopyranoside <-> N-Acetylneuraminate + 3'-(4-Methylumbelliferyl beta-D-galactoside) (SABIO-RK)